Olfr486 (MGI:MGI:3030320)
GO-CAM causal activity model. Organism: Mus musculus.

Annotated activities:
- Or5p62 acts causally upstream of or within G protein-coupled receptor signaling pathway [sequence alignment: PMID 14611657]
- Or5p62 acts causally upstream of or within sensory perception of smell [sequence alignment: PMID 14611657]
- Or5p62 has olfactory receptor activity [sequence alignment: PMID 14611657]
Other statements:
- Or5p62 (located in membrane) [sequence alignment: PMID 14611657]